2-aminoethylphosphonate biosynthesis (MetaCyc pathway; reactions matched in BKMS-react)

1. (2-aminoethyl)phosphonate + pyruvate = 2-phosphonoacetaldehyde + L-alanine
   enzyme: beta-alanine-pyruvate transaminase (EC 2.6.1.18) [Homo sapiens AGXT2; Mus musculus Agxt2]; 2-aminoethylphosphonate-pyruvate transaminase (EC 2.6.1.37)
   note: natural substrates
   ids: KEGG R04152; MetaCyc 2.6.1.37-RXN; BRENDA BR47396
2. phosphoenolpyruvate = 3-phosphonopyruvate
   enzyme: phosphoenolpyruvate mutase (EC 5.4.2.9)
   note: natural substrates
   ids: KEGG R00661; MetaCyc PHOSPHOENOLPYRUVATE-MUTASE-RXN; BRENDA BR48374
3. 3-phosphonopyruvate = 2-phosphonoacetaldehyde + CO2
   enzyme: phosphonopyruvate decarboxylase (EC 4.1.1.82)
   note: natural substrates
   ids: KEGG R04053; MetaCyc 4.1.1.82-RXN; SABIO-RK 3786; BRENDA BR48645
Gene names in square brackets are Swiss-Prot proteins with that EC number.